Regulon: LFY regulon (part 4 of 7)
Species: Arabidopsis thaliana
Database: PlantRegMap
Regulator gene: AT5G61850, floral meristem identity control protein LEAFY (LFY)

- AT3G05500, Rubber elongation factor protein (REF): ChIP-seq (seedling)
- PLDP2 (AT3G05630), phospholipase D P2: ChIP-seq (seedling)
- AT3G05675, BTB/POZ domain-containing protein: ChIP-seq (seedling)
- AT3G05685, Cystatin/monellin superfamily protein: ChIP-seq (seedling)
- RECQI1 (AT3G05740), RECQ helicase l1: ChIP-seq (seedling)
- INVH (AT3G05820), invertase H: ChIP-seq (seedling)
- AT3G05940, organic solute transporter ostalpha protein (DUF300): ChIP-seq (seedling)
- AT3G06000, RNI-like superfamily protein: ChIP-seq (seedling)
- AT3G06019, uncharacterized protein: ChIP-seq (seedling)
- NP3 (AT3G06030), NPK1-related protein kinase 3: ChIP-seq (seedling)
- AT3G06040, Ribosomal protein L12/ ATP-dependent Clp protease adaptor protein ClpS family protein: ChIP-seq (seedling)
- AT3G06105, tRNA-Gly: ChIP-seq (seedling)
- AT3G06150, cytochrome P450 family protein: ChIP-seq (seedling)
- SAC3B (AT3G06290), SAC3/GANP/Nin1/mts3/eIF-3 p25 family: ChIP-seq (seedling)
- AT3G06310, Cox19-like CHCH family protein: ChIP-seq (seedling)
- AT3G06320, Ribosomal protein L33 family protein: ChIP-seq (seedling)
- TLP9 (AT3G06380), tubby-like protein 9: ChIP-seq (seedling)
- AT3G06480, DEAD box RNA helicase family protein: ChIP-seq (seedling)
- PDK (AT3G06483), pyruvate dehydrogenase kinase: ChIP-seq (seedling)
- AT3G06520, agenet domain-containing protein: ChIP-seq (seedling)
- AT3G06660, PAPA-1-like family protein / zinc finger (HIT type) family protein: ChIP-seq (seedling)
- AT3G06760, Drought-responsive family protein: ChIP-seq (seedling)
- AT3G06880, Transducin/WD40 repeat-like superfamily protein: ChIP-seq (seedling)
- AT3G06890, uncharacterized protein: ChIP-seq (seedling)
- SGT (AT3G07020), UDP-Glycosyltransferase superfamily protein: ChIP-seq (seedling)
- AT3G07030, Alba DNA/RNA-binding protein: ChIP-seq (seedling)
- RPM1 (AT3G07040), NB-ARC domain-containing disease resistance protein: ChIP-seq (seedling)
- NSN1 (AT3G07050), GTP-binding family protein: ChIP-seq (seedling)
- ERMO2 (AT3G07100), Sec23/Sec24 protein transport family protein: ChIP-seq (seedling)
- AT3G07185, tRNA-Lys: ChIP-seq (seedling)
- AT3G07190, B-cell receptor-associated protein 31-like protein: ChIP-seq (seedling)
- AT3G07250, RNA-binding (RRM-RBD-RNP motif) domain nuclear transport factor 2 family protein: ChIP-seq (seedling)
- AT3G07260, SMAD/FHA domain-containing protein: ChIP-seq (seedling)
- AT3G07273, uncharacterized protein: ChIP-seq (seedling)
- AT3G07340, basic helix-loop-helix (bHLH) DNA-binding superfamily protein: ChIP-seq (seedling)
- AT3G07500, Far-red impaired responsive (FAR1) family protein: ChIP-seq (seedling)
- ATG10 (AT3G07525), autophagocytosis-associated family protein: ChIP-seq (seedling)
- AT3G07530, integrator complex subunit: ChIP-seq (seedling)
- AT3G07550, RNI-like superfamily protein: ChIP-seq (seedling)
- ADT2 (AT3G07630), arogenate dehydratase 2: ChIP-seq (seedling)
- AT3G07710, uncharacterized protein: ChIP-seq (seedling)
- AT3G07750, 3'-5'-exoribonuclease family protein: ChIP-seq (seedling)
- AT3G07760, Sterile alpha motif (SAM) domain-containing protein: ChIP-seq (seedling)
- PIP5K6 (AT3G07960), Phosphatidylinositol-4-phosphate 5-kinase family protein: ChIP-seq (seedling)
- SCPL27 (AT3G07990), serine carboxypeptidase-like 27: ChIP-seq (seedling)
- AT3G08000, RNA-binding (RRM/RBD/RNP motifs) family protein: ChIP-seq (seedling)
- AT3G08520, Ribosomal protein L41 family: ChIP-seq (seedling)
- AAC1 (AT3G08580), ADP/ATP carrier 1: ChIP-seq (seedling)
- AT3G08610, NADH dehydrogenase ubiquinone 1 alpha subcomplex subunit: ChIP-seq (seedling)
- AT3G08640, alphavirus core family protein (DUF3411): ChIP-seq (seedling)
- S6K2 (AT3G08720), serine/threonine protein kinase 2: ChIP-seq (seedling)
- AT3G08762: ChIP-seq (seedling)
- RAPTOR1 (AT3G08850), Regulatory-associated protein of TOR 1: ChIP-seq (seedling)
- AT3G09040, Pentatricopeptide repeat (PPR) superfamily protein: ChIP-seq (seedling)
- AT3G09050, 8-amino-7-oxononanoate synthase: ChIP-seq (seedling)
- AT3G09200, Ribosomal protein L10 family protein: ChIP-seq (seedling)
- BSK9 (AT3G09240), kinase with tetratricopeptide repeat domain-containing protein: ChIP-seq (seedling)
- MT2A (AT3G09390), metallothionein 2A: ChIP-seq (seedling)
- AT3G09480, Histone superfamily protein: ChIP-seq (seedling)
- AT3G09570, Lung seven transmembrane receptor family protein: ChIP-seq (seedling)
- AT3G09690, alpha/beta-Hydrolases superfamily protein: ChIP-seq (seedling)
- AT3G09800, SNARE-like superfamily protein: ChIP-seq (seedling)
- AT3G10040, sequence-specific DNA binding transcription factor: ChIP-seq (seedling)
- TAF12 (AT3G10070), TBP-associated factor 12: ChIP-seq (seedling)
- DFC (AT3G10160), DHFS-FPGS homolog C: ChIP-seq (seedling)
- AT3G10210, SEC14 cytosolic factor family protein / phosphoglyceride transfer family protein: ChIP-seq (seedling)
- LYC (AT3G10230), lycopene cyclase: ChIP-seq (seedling)
- AT3G10300, Calcium-binding EF-hand family protein: ChIP-seq (seedling)
- PAL4 (AT3G10340), phenylalanine ammonia-lyase 4: ChIP-seq (seedling)
- AT3G10439, uncharacterized protein: ChIP-seq (seedling)
- AT3G10540, 3-phosphoinositide-dependent protein kinase: ChIP-seq (seedling)
- APEM9 (AT3G10572), 3-phosphoinositide-dependent protein kinase-1: ChIP-seq (seedling)
- AT3G10720, Plant invertase/pectin methylesterase inhibitor superfamily: ChIP-seq (seedling)
- ASD1 (AT3G10740), alpha-L-arabinofuranosidase 1: ChIP-seq (seedling)
- MIR158a (AT3G10745), ncRNA: ChIP-seq (seedling)
- AT3G10750, FBD domain family: ChIP-seq (seedling)
- PP2CA (AT3G11410), protein phosphatase 2CA: ChIP-seq (seedling)
- AT3G11640, uncharacterized protein: ChIP-seq (seedling)
- AT3G11850, myosin-binding protein (Protein of unknown function, DUF593): ChIP-seq (seedling)
- ANT1 (AT3G11900), aromatic and neutral transporter 1: ChIP-seq (seedling)
- HST (AT3G11945), homogentisate prenyltransferase: ChIP-seq (seedling)
- AT3G12010, C18orf8: ChIP-seq (seedling)
- AT3G12012: ChIP-seq (seedling)
- TBL1 (AT3G12060), trichome birefringence-like protein (DUF828): ChIP-seq (seedling)
- AT3G12150, alpha/beta hydrolase family protein: ChIP-seq (seedling)
- scpl16 (AT3G12220), serine carboxypeptidase-like 16: ChIP-seq (seedling)
- PRMT3 (AT3G12270), protein arginine methyltransferase 3: ChIP-seq (seedling)
- RBR1 (AT3G12280), retinoblastoma-related 1: ChIP-seq (seedling)
- AT3G12290, Amino acid dehydrogenase family protein: ChIP-seq (seedling)
- BUG22 (AT3G12300), cilia/flagella-associated protein: ChIP-seq (seedling)
- AT3G12320, uncharacterized protein: ChIP-seq (seedling)
- ARP5 (AT3G12380), actin-related protein 5: ChIP-seq (seedling)
- AT3G12390, Nascent polypeptide-associated complex (NAC), alpha subunit family protein: ChIP-seq (seedling)
- AT3G12502, ncRNA: ChIP-seq (seedling)
- AT3G12510, MADS-box family protein: ChIP-seq (seedling)
- TRFL9 (AT3G12560), TRF-like 9: ChIP-seq (seedling)
- FYD (AT3G12570): ChIP-seq (seedling)
- NUDT16 (AT3G12600), nudix hydrolase homolog 16: ChIP-seq (seedling)
- AT3G12685, Acid phosphatase/vanadium-dependent haloperoxidase-related protein: ChIP-seq (seedling)
- PGK1 (AT3G12780), phosphoglycerate kinase 1: ChIP-seq (seedling)
- AT3G12860, NOP56-like pre RNA processing ribonucleoprotein: ChIP-seq (seedling)
- BRG3 (AT3G12920), SBP (S-ribonuclease binding protein) family protein: ChIP-seq (seedling)
- RRP45a (AT3G12990), ribonuclease PH45A: ChIP-seq (seedling)
- SERAT2;2 (AT3G13110), serine acetyltransferase 2;2: ChIP-seq (seedling)
- ATSPO11-1 (AT3G13170), Spo11/DNA topoisomerase VI, subunit A protein: ChIP-seq (seedling)
- AT3G13175, uncharacterized protein: ChIP-seq (seedling)
- AT3G13190, WEB family protein (DUF827): ChIP-seq (seedling)
- AT3G13230, RNA-binding KH domain-containing protein: ChIP-seq (seedling)
- AT3G13277, ncRNA: ChIP-seq (seedling)
- AT3G13280, Putative endonuclease or glycosyl hydrolase: ChIP-seq (seedling)
- VCR (AT3G13290), varicose-like protein: ChIP-seq (seedling)
- AT3G13410, 2-C-methyl-D-erythritol 4-phosphate cytidylyltransferase: ChIP-seq (seedling)
- AT3G13420, uncharacterized protein: ChIP-seq (seedling)
- AT3G13525, ncRNA: ChIP-seq (seedling)
- MAPKKK7 (AT3G13530), mitogen-activated protein kinase kinase kinase 7: ChIP-seq (seedling)
- AT3G13700, RNA-binding (RRM/RBD/RNP motifs) family protein: ChIP-seq (seedling)
- PRA1.F4 (AT3G13710), prenylated RAB acceptor 1.F4: ChIP-seq (seedling)
- AT3G13740, Ribonuclease III family protein: ChIP-seq (seedling)
- NAP1;4 (AT3G13782), nucleosome assembly protein1;4: ChIP-seq (seedling)
- U6-26 (AT3G13855), ncRNA: ChIP-seq (seedling)
- HSP60-3A (AT3G13860), heat shock protein 60-3A: ChIP-seq (seedling)
- AT3G13940, DNA binding / DNA-directed RNA polymerase: ChIP-seq (seedling)
- AT3G14120, nuclear pore complex protein: ChIP-seq (seedling)
- HAOX2 (AT3G14150), Aldolase-type TIM barrel family protein: ChIP-seq (seedling)
- AT3G14160, 2-oxoglutarate-dependent dioxygenase family protein: ChIP-seq (seedling)
- AT3G14185, ncRNA: ChIP-seq (seedling)
- AT3G14190, uncharacterized protein: ChIP-seq (seedling)
- AT3G14330, Tetratricopeptide repeat (TPR)-like superfamily protein: ChIP-seq (seedling)
- AT3G14340, uncharacterized protein: ChIP-seq (seedling)
- AT3G14390, Pyridoxal-dependent decarboxylase family protein: ChIP-seq (seedling)
- AT3G14410, Nucleotide/sugar transporter family protein: ChIP-seq (seedling)
- GOX2 (AT3G14415), Aldolase-type TIM barrel family protein: ChIP-seq (seedling)
- GOX1 (AT3G14420), Aldolase-type TIM barrel family protein: ChIP-seq (seedling)
- GSL04 (AT3G14570), glucan synthase-like 4: ChIP-seq (seedling)
- AT3G14580, Pentatricopeptide repeat (PPR) superfamily protein: ChIP-seq (seedling)
- CYP72A11 (AT3G14650), cytochrome P450, family 72, subfamily A, polypeptide 11: ChIP-seq (seedling)
- AT3G14740, RING/FYVE/PHD zinc finger superfamily protein: ChIP-seq (seedling)
- AT3G14870, hypothetical protein (DUF641): ChIP-seq (seedling)
- AT3G14910, Rab3 GTPase-activating protein non-catalytic subunit: ChIP-seq (seedling)
- DJ1A (AT3G14990), Class I glutamine amidotransferase-like superfamily protein: ChIP-seq (seedling)
- AT3G15010, RNA-binding (RRM/RBD/RNP motifs) family protein: ChIP-seq (seedling)
- AT3G15040, senescence regulator (Protein of unknown function, DUF584): ChIP-seq (seedling)
- HCF243 (AT3G15095), Serine/Threonine-kinase pakA-like protein: ChIP-seq (seedling)
- AT3G15120, P-loop containing nucleoside triphosphate hydrolases superfamily protein: ChIP-seq (seedling)
- AT3G15130, Tetratricopeptide repeat (TPR)-like superfamily protein: ChIP-seq (seedling)
- HPY2 (AT3G15150), RING/U-box superfamily protein: ChIP-seq (seedling)
- AT3G15160, AP-5 complex subunit zeta-1: ChIP-seq (seedling)
- AT3G15180, ARM repeat superfamily protein: ChIP-seq (seedling)
- PRPS20 (AT3G15190), chloroplast 30S ribosomal protein S20: ChIP-seq (seedling)
- ERF4 (AT3G15210), ethylene responsive element binding factor 4: ChIP-seq (seedling)
- SPL5 (AT3G15270), squamosa promoter binding protein-like 5: ChIP-seq (seedling)
- AT3G15351, P53/DNA damage-regulated protein: ChIP-seq (seedling)
- AT3G15356, Legume lectin family protein: ChIP-seq (seedling)
- AT3G15460, Ribosomal RNA processing Brix domain protein: ChIP-seq (seedling)
- AT3G15550, trichohyalin: ChIP-seq (seedling)
- AT3G15630, plant/protein: ChIP-seq (seedling)
- AT3G15640, Rubredoxin-like superfamily protein: ChIP-seq (seedling)
- AT3G15770, uncharacterized protein: ChIP-seq (seedling)
- AT3G15860, plant self-incompatibility protein S1 family protein: ChIP-seq (seedling)
- AT3G15920, Phox (PX) domain-containing protein: ChIP-seq (seedling)
- AT3G15930, Pentatricopeptide repeat (PPR) superfamily protein: ChIP-seq (seedling)
- SULTR3;4 (AT3G15990), sulfate transporter 3;4: ChIP-seq (seedling)
- AT3G16020, F-box associated ubiquitination effector protein: ChIP-seq (seedling)
- CES101 (AT3G16030), lectin protein kinase family protein: ChIP-seq (seedling)
- AT3G16070, LOW protein: ATP-dependent RNA helicase-like protein: ChIP-seq (seedling)
- AAE13 (AT3G16170), AMP-dependent synthetase and ligase family protein: ChIP-seq (seedling)
- AT3G16190, Isochorismatase family protein: ChIP-seq (seedling)
- AT3G16310, mitotic phosphoprotein N' end (MPPN) family protein: ChIP-seq (seedling)
- CDC27a (AT3G16320), Tetratricopeptide repeat (TPR)-like superfamily protein: ChIP-seq (seedling)
- PAB6 (AT3G16380), poly(A) binding protein 6: ChIP-seq (seedling)
- TOC120 (AT3G16620), translocon outer complex protein 120: ChIP-seq (seedling)
- TCTP (AT3G16640), translationally controlled tumor protein: ChIP-seq (seedling)
- AT3G16750, uncharacterized protein: ChIP-seq (seedling)
- AT3G16780, Ribosomal protein L19e family protein: ChIP-seq (seedling)
- GATA17 (AT3G16870), GATA transcription factor 17: ChIP-seq (seedling)
- UBC32 (AT3G17000), ubiquitin-conjugating enzyme 32: ChIP-seq (seedling)
- AT3G17020, Adenine nucleotide alpha hydrolases-like superfamily protein: ChIP-seq (seedling)
- UPL6 (AT3G17205), ubiquitin protein ligase 6: ChIP-seq (seedling)
- HS1 (AT3G17210), heat stable protein 1: ChIP-seq (seedling)
- EMB2786 (AT3G17300), COMPLEX 1 LYR-like protein: ChIP-seq (seedling)
- FOA1 (AT3G17320), F-box and associated interaction domains-containing protein: ChIP-seq (seedling)
- ECT6 (AT3G17330), evolutionarily conserved C-terminal region 6: ChIP-seq (seedling)
- AT3G17520, Late embryogenesis abundant protein (LEA) family protein: ChIP-seq (seedling)
- AT3G17530, F-box and associated interaction domains-containing protein: ChIP-seq (seedling)
- AT3G17580, SsrA-binding protein: ChIP-seq (seedling)
- BSH (AT3G17590), transcription regulatory protein SNF5, putative (BSH): ChIP-seq (seedling)
- RBL14 (AT3G17611), RHOMBOID-like protein 14: ChIP-seq (seedling)
- CHX19 (AT3G17630), cation/H+ exchanger 19: ChIP-seq (seedling)
- AT3G17640, Leucine-rich repeat (LRR) family protein: ChIP-seq (seedling)
- AT3G17900, heat-inducible transcription repressor: ChIP-seq (seedling)
- SURF1 (AT3G17910), Surfeit locus 1 cytochrome c oxidase biogenesis protein: ChIP-seq (seedling)
- DAC (AT3G17930), uncharacterized protein: ChIP-seq (seedling)
- C2 (AT3G17980), Calcium-dependent lipid-binding (CaLB domain) family protein: ChIP-seq (seedling)
- MPK9 (AT3G18040), MAP kinase 9: ChIP-seq (seedling)
- NRPD2B (AT3G18090), nuclear RNA polymerase D2B: ChIP-seq (seedling)
- MYB4R1 (AT3G18100), myb domain protein 4r1: ChIP-seq (seedling)
- RACK1C_AT (AT3G18130), receptor for activated C kinase 1C: ChIP-seq (seedling)
- AT3G18190, TCP-1/cpn60 chaperonin family protein: ChIP-seq (seedling)
- BTS (AT3G18290), zinc finger protein-like protein: ChIP-seq (seedling)
- AT3G18350, heat-inducible transcription repressor (DUF639): ChIP-seq (seedling)
- ATSYTF (AT3G18370), C2 domain-containing protein: ChIP-seq (seedling)
- SHH2 (AT3G18380), DNA-BINDING TRANSCRIPTION FACTOR 2: ChIP-seq (seedling)
- AT3G18420, Protein prenylyltransferase superfamily protein: ChIP-seq (seedling)
- AT3G18430, Calcium-binding EF-hand family protein: ChIP-seq (seedling)
- ALMT9 (AT3G18440), aluminum-activated malate transporter 9: ChIP-seq (seedling)
- AT3G18535, tubulin-tyrosine ligase: ChIP-seq (seedling)
- AT3G18570, Oleosin family protein: ChIP-seq (seedling)
- TSK (AT3G18730), tetratricopeptide repeat (TPR)-containing protein: ChIP-seq (seedling)
- RLK902 (AT3G18740), Ribosomal protein L7Ae/L30e/S12e/Gadd45 family protein: ChIP-seq (seedling)
- AT3G18779: ChIP-seq (seedling)
- AT3G18840, LOW protein: PPR containing-like protein: ChIP-seq (seedling)
- LPAT5 (AT3G18850), lysophosphatidyl acyltransferase 5: ChIP-seq (seedling)
- AT3G18860, transducin family protein / WD-40 repeat family protein: ChIP-seq (seedling)
- AT3G18950, Transducin/WD40 repeat-like superfamily protein: ChIP-seq (seedling)
- VRN1 (AT3G18990), AP2/B3-like transcriptional factor family protein: ChIP-seq (seedling)
- AT3G19030, transcription initiation factor TFIID subunit 1b-like protein: ChIP-seq (seedling)
- DNF (AT3G19140), RING/U-box superfamily protein: ChIP-seq (seedling)
- KRP6 (AT3G19150), KIP-related protein 6: ChIP-seq (seedling)
- SCO2 (AT3G19220), protein disulfide isomerase: ChIP-seq (seedling)
- AT3G19274, uncharacterized protein: ChIP-seq (seedling)
- AT3G19300, Protein kinase superfamily protein: ChIP-seq (seedling)
- AT3G19470, F-box and associated interaction domains-containing protein: ChIP-seq (seedling)
- HAT3.1 (AT3G19510), Homeodomain-like protein with RING/FYVE/PHD-type zinc finger domain-containing protein: ChIP-seq (seedling)
- AT3G19520, hypothetical protein (DUF626): ChIP-seq (seedling)
- AT3G19540, glutamyl-tRNA (Gln) amidotransferase subunit A (DUF620): ChIP-seq (seedling)
- AT3G19630, Radical SAM superfamily protein: ChIP-seq (seedling)
- MGT4 (AT3G19640), magnesium transporter 4: ChIP-seq (seedling)
- AT3G19690, CAP (Cysteine-rich secretory proteins, Antigen 5, and Pathogenesis-related 1 protein) superfamily protein: ChIP-seq (seedling)
- VPS9A (AT3G19770), Vacuolar sorting protein 9 (VPS9) domain-containing protein: ChIP-seq (seedling)
- AT3G19780, uncharacterized protein: ChIP-seq (seedling)
- AT3G19790, uncharacterized protein: ChIP-seq (seedling)
- NTMC2T5.2 (AT3G19830), Calcium-dependent lipid-binding (CaLB domain) family protein: ChIP-seq (seedling)
- AT3G19890, F-box family protein: ChIP-seq (seedling)
- AT3G19900, uncharacterized protein: ChIP-seq (seedling)
- AT3G20010, SNF2 domain-containing protein / helicase domain-containing protein / zinc finger protein-like protein: ChIP-seq (seedling)
- TCP-1 (AT3G20050), T-complex protein 1 alpha subunit: ChIP-seq (seedling)
- CYP705A15 (AT3G20080), cytochrome P450, family 705, subfamily A, polypeptide 15: ChIP-seq (seedling)
- AT3G20170, ARM repeat superfamily protein: ChIP-seq (seedling)
- PYRB (AT3G20330), PYRIMIDINE B: ChIP-seq (seedling)
- AT3G20340, protein expression protein: ChIP-seq (seedling)
- UBP14 (AT3G20630), ubiquitin-specific protease 14: ChIP-seq (seedling)
- AT3G20680, plant/protein (DUF1995): ChIP-seq (seedling)
- AT3G20710, F-box family protein: ChIP-seq (seedling)
- TOP6B (AT3G20780), topoisomerase 6 subunit B: ChIP-seq (seedling)
- AGP40 (AT3G20865), arabinogalactan protein 40: ChIP-seq (seedling)
- AT3G20870, ZIP metal ion transporter family: ChIP-seq (seedling)
- NFU4 (AT3G20970), NFU domain protein 4: ChIP-seq (seedling)
- AT3G21210, zinc ion binding protein: ChIP-seq (seedling)
- AT3G21320, EARLY FLOWERING protein: ChIP-seq (seedling)
- AT3G21371, uncharacterized protein: ChIP-seq (seedling)
- AT3G21475, tRNA-Pro: ChIP-seq (seedling)
- AT3G21480, BRCT domain-containing DNA repair protein: ChIP-seq (seedling)
- DMP1 (AT3G21520), transmembrane protein, putative (DUF679 domain membrane protein 1): ChIP-seq (seedling)
- CERK1 (AT3G21630), chitin elicitor receptor kinase 1: ChIP-seq (seedling)
- AT3G21781, ncRNA: ChIP-seq (seedling)
- AT3G21790, UDP-Glycosyltransferase superfamily protein: ChIP-seq (seedling)
- AT3G22100, basic helix-loop-helix (bHLH) DNA-binding superfamily protein: ChIP-seq (seedling)
- IQD5 (AT3G22190), IQ-domain 5: ChIP-seq (seedling)
- NRPB5 (AT3G22320), Eukaryotic rpb5 RNA polymerase subunit family protein: ChIP-seq (seedling)
- PMH2 (AT3G22330), putative mitochondrial RNA helicase 2: ChIP-seq (seedling)
- AT3G22410, Sec14p-like phosphatidylinositol transfer family protein: ChIP-seq (seedling)
- AT3G22470, Pentatricopeptide repeat (PPR) superfamily protein: ChIP-seq (seedling)
- AT3G22770, F-box associated ubiquitination effector family protein: ChIP-seq (seedling)
- DMC1 (AT3G22880), DNA repair (Rad51) family protein: ChIP-seq (seedling)
- AT3G22910, ATPase E1-E2 type family protein / haloacid dehalogenase-like hydrolase family protein: ChIP-seq (seedling)
- AT3G22968: ChIP-seq (seedling)
- AT3G22970, hypothetical protein (DUF506): ChIP-seq (seedling)
- AT3G23020, Tetratricopeptide repeat (TPR)-like superfamily protein: ChIP-seq (seedling)
- AT3G23530, Cyclopropane-fatty-acyl-phospholipid synthase: ChIP-seq (seedling)
- AT3G23550, MATE efflux family protein: ChIP-seq (seedling)
- AT3G23620, Ribosomal RNA processing Brix domain protein: ChIP-seq (seedling)
- AT3G23633, F-box associated ubiquitination effector family protein: ChIP-seq (seedling)
- AT3G23660, Sec23/Sec24 protein transport family protein: ChIP-seq (seedling)
- KINESIN-12B (AT3G23670), phragmoplast-associated kinesin-related protein: ChIP-seq (seedling)
- Tic22-III (AT3G23710), Tic22-like family protein: ChIP-seq (seedling)
- AT3G23740, uncharacterized protein: ChIP-seq (seedling)
- AT3G23860, GTP-binding protein-like protein: ChIP-seq (seedling)
- AT3G24100, Uncharacterized protein family SERF: ChIP-seq (seedling)
- AT3G24200, FAD/NAD(P)-binding oxidoreductase family protein: ChIP-seq (seedling)
- PERK3 (AT3G24540), Protein kinase superfamily protein: ChIP-seq (seedling)
- AT3G24615, ncRNA: ChIP-seq (seedling)
- AT3G24740, cellulose synthase, putative (DUF1644): ChIP-seq (seedling)
- AT3G24760, Galactose oxidase/kelch repeat superfamily protein: ChIP-seq (seedling)
- AT3G24790, Protein kinase superfamily protein: ChIP-seq (seedling)
- AT3G24820, BSD domain-containing protein: ChIP-seq (seedling)
- AT3G24860, Homeodomain-like superfamily protein: ChIP-seq (seedling)
- RLP42 (AT3G25020), receptor like protein 42: ChIP-seq (seedling)
- ERD2B (AT3G25040), endoplasmic reticulum retention defective 2B: ChIP-seq (seedling)
- RIN4 (AT3G25070), RPM1 interacting protein 4: ChIP-seq (seedling)
- AT3G25200, uncharacterized protein: ChIP-seq (seedling)
- AT3G25221, uncharacterized protein: ChIP-seq (seedling)
- AT3G25233: ChIP-seq (seedling)
- AT3G25400, dCTP pyrophosphatase-like protein: ChIP-seq (seedling)
- AT3G25470, bacterial hemolysin-like protein: ChIP-seq (seedling)
- AOC1 (AT3G25760), allene oxide cyclase 1: ChIP-seq (seedling)
- AT3G26010, Galactose oxidase/kelch repeat superfamily protein: ChIP-seq (seedling)
- TEL1 (AT3G26120), terminal EAR1-like 1: ChIP-seq (seedling)
- TRM11 (AT3G26410), uncharacterized protein: ChIP-seq (seedling)
- ATRZ-1A (AT3G26420), RNA-binding (RRM/RBD/RNP motifs) family protein with retrovirus zinc finger-like domain-containing protein: ChIP-seq (seedling)
- AT3G26430, GDSL-like Lipase/Acylhydrolase superfamily protein: ChIP-seq (seedling)
- AT3G26490, Phototropic-responsive NPH3 family protein: ChIP-seq (seedling)
- AT3G26612, ncRNA: ChIP-seq (seedling)
- LWD2 (AT3G26640), Transducin/WD40 repeat-like superfamily protein: ChIP-seq (seedling)
- AFB2 (AT3G26810), auxin signaling F-box 2: ChIP-seq (seedling)
- AT3G26910, hydroxyproline-rich glycoprotein family protein: ChIP-seq (seedling)
- AT3G26922, F-box/RNI-like superfamily protein: ChIP-seq (seedling)
- TSO2 (AT3G27060), Ferritin/ribonucleotide reductase-like family protein: ChIP-seq (seedling)
- AT3G27210, uncharacterized protein: ChIP-seq (seedling)
- AT3G27220, Galactose oxidase/kelch repeat superfamily protein: ChIP-seq (seedling)
- AT3G27230, S-adenosyl-L-methionine-dependent methyltransferases superfamily protein: ChIP-seq (seedling)
- GTE8 (AT3G27260), global transcription factor group E8: ChIP-seq (seedling)
- SDH2-1 (AT3G27380), succinate dehydrogenase 2-1: ChIP-seq (seedling)
- AT3G27570, Sucrase/ferredoxin-like family protein: ChIP-seq (seedling)
- LHCB2.3 (AT3G27690), photosystem II light harvesting complex protein 2.3: ChIP-seq (seedling)
- RCK (AT3G27730), DNA helicase ROCK-N-ROLLERS: ChIP-seq (seedling)
- MYB118 (AT3G27785), myb domain protein 118: ChIP-seq (seedling)
- MDAR4 (AT3G27820), monodehydroascorbate reductase 4: ChIP-seq (seedling)
- RPL12-A (AT3G27830), ribosomal protein L12-A: ChIP-seq (seedling)
- AT3G27865, ncRNA: ChIP-seq (seedling)
- NQR (AT3G27890), ARP protein (REF): ChIP-seq (seedling)
- AT3G28193, uncharacterized protein: ChIP-seq (seedling)
- PMZ (AT3G28210), zinc finger (AN1-like) family protein: ChIP-seq (seedling)
- AT3G28640, Tetratricopeptide repeat (TPR)-like superfamily protein: ChIP-seq (seedling)
- AT3G28650, Cysteine/Histidine-rich C1 domain family protein: ChIP-seq (seedling)
- AT3G28695, tRNA-Ala: ChIP-seq (seedling)
- AT3G28720, uncharacterized protein: ChIP-seq (seedling)
- CYP81D11 (AT3G28740), Cytochrome P450 superfamily protein: ChIP-seq (seedling)
- AT3G28760, 3-dehydroquinate synthase: ChIP-seq (seedling)
- AT3G28880, serine/threonine-protein phosphatase 6 regulatory ankyrin repeat subunit: ChIP-seq (seedling)
- AT3G28956, RNA polymerase II, Rpb4, core protein: ChIP-seq (seedling)
- AT3G28958, Cupredoxin superfamily protein: ChIP-seq (seedling)
- AT3G29036: ChIP-seq (seedling)
- AT3G29230, Tetratricopeptide repeat (TPR)-like superfamily protein: ChIP-seq (seedling)
- AT3G29300, uncharacterized protein: ChIP-seq (seedling)
- AT3G29305, uncharacterized protein: ChIP-seq (seedling)
- UGD2 (AT3G29360), UDP-glucose 6-dehydrogenase family protein: ChIP-seq (seedling)
- P1R3 (AT3G29370), uncharacterized protein: ChIP-seq (seedling)
- AT3G30456: ChIP-seq (seedling)
- AT3G41768, 18S ribosomal RNA: ChIP-seq (seedling)
- AT3G42150, uncharacterized protein: ChIP-seq (seedling)
- TES (AT3G43210), ATP binding microtubule motor family protein: ChIP-seq (seedling)
- AT3G43230, RING/FYVE/PHD-type zinc finger family protein: ChIP-seq (seedling)
- AT3G43240, ARID/BRIGHT DNA-binding domain-containing protein: ChIP-seq (seedling)
- AT3G43520, Transmembrane proteins 14C: ChIP-seq (seedling)
- GSTU27 (AT3G43800), glutathione S-transferase tau 27: ChIP-seq (seedling)
- AT3G43970, uncharacterized protein: ChIP-seq (seedling)
- AT3G44100, MD-2-related lipid recognition domain-containing protein: ChIP-seq (seedling)
- HIRA (AT3G44530), histone chaperone HIRA-like protein: ChIP-seq (seedling)
- AT3G44570, retrotransposon ORF-1 protein: ChIP-seq (seedling)
- AT3G44740, Class II aaRS and biotin synthetases superfamily protein: ChIP-seq (seedling)
- HDA3 (AT3G44750), histone deacetylase 3: ChIP-seq (seedling)
- AT3G44755, uncharacterized protein: ChIP-seq (seedling)
- AT3G44850, Protein kinase superfamily protein: ChIP-seq (seedling)
- AT3G45030, Ribosomal protein S10p/S20e family protein: ChIP-seq (seedling)
- AT3G45050, uncharacterized protein: ChIP-seq (seedling)
- AT3G45230, hydroxyproline-rich glycoprotein family protein: ChIP-seq (seedling)
- AT3G45620, Transducin/WD40 repeat-like superfamily protein: ChIP-seq (seedling)
- AT3G45730, uncharacterized protein: ChIP-seq (seedling)
- HTB11 (AT3G46030), Histone superfamily protein: ChIP-seq (seedling)
- RPS15AD (AT3G46040), ribosomal protein S15A D: ChIP-seq (seedling)
- AT3G46210, Ribosomal protein S5 domain 2-like superfamily protein: ChIP-seq (seedling)
- UXS5 (AT3G46440), UDP-XYL synthase 5: ChIP-seq (seedling)
- ACT12 (AT3G46520), actin-12: ChIP-seq (seedling)
- AT3G46540, ENTH/VHS family protein: ChIP-seq (seedling)
- SOS5 (AT3G46550), Fasciclin-like arabinogalactan family protein: ChIP-seq (seedling)
- AT3G46570, Glycosyl hydrolase superfamily protein: ChIP-seq (seedling)
- TRFL1 (AT3G46590), TRF-like 1: ChIP-seq (seedling)
- RDUF1 (AT3G46620), zinc finger (C3HC4-type RING finger) family protein: ChIP-seq (seedling)
- AT3G46630, DCL protein (DUF3223): ChIP-seq (seedling)
- PCL1 (AT3G46640), Homeodomain-like superfamily protein: ChIP-seq (seedling)
- AT3G46680, UDP-Glycosyltransferase superfamily protein: ChIP-seq (seedling)
- TOC75-III (AT3G46740), translocon at the outer envelope membrane of chloroplasts 75-III: ChIP-seq (seedling)
- AT3G46750, low-temperature-induced protein: ChIP-seq (seedling)
- RABA2c (AT3G46830), RAB GTPase homolog A2C: ChIP-seq (seedling)
- PHT4;3 (AT3G46980), phosphate transporter 4;3: ChIP-seq (seedling)
- AT3G47030, F-box and associated interaction domains-containing protein: ChIP-seq (seedling)
- ftsh7 (AT3G47060), FTSH protease 7: ChIP-seq (seedling)
- AT3G47080, Tetratricopeptide repeat (TPR)-like superfamily protein: ChIP-seq (seedling)
- PLC8 (AT3G47290), phosphatidylinositol-speciwc phospholipase C8: ChIP-seq (seedling)
- AT3G47295, uncharacterized protein: ChIP-seq (seedling)
- ASN1 (AT3G47340), glutamine-dependent asparagine synthase 1: ChIP-seq (seedling)
- MDH (AT3G47520), malate dehydrogenase: ChIP-seq (seedling)
- PUB39 (AT3G47820), PLANT U-BOX 39: ChIP-seq (seedling)
- AT3G47850, tRNA (Ile)-lysidine synthase: ChIP-seq (seedling)
- AT3G47890, Ubiquitin carboxyl-terminal hydrolase-related protein: ChIP-seq (seedling)
- AT3G48030, hypoxia-responsive family protein / zinc finger (C3HC4-type RING finger) family protein: ChIP-seq (seedling)
- EDS1 (AT3G48090), alpha/beta-Hydrolases superfamily protein: ChIP-seq (seedling)
- BIR6 (AT3G48250), Pentatricopeptide repeat (PPR) superfamily protein: ChIP-seq (seedling)
- WNK3 (AT3G48260), with no lysine (K) kinase 3: ChIP-seq (seedling)
- CYP71A26 (AT3G48270), cytochrome P450, family 71, subfamily A, polypeptide 26: ChIP-seq (seedling)
- AT3G48275, tRNA-Thr: ChIP-seq (seedling)
- PIMT1 (AT3G48330), protein-l-isoaspartate methyltransferase 1: ChIP-seq (seedling)
- EMB2423 (AT3G48470), embryo defective 2423: ChIP-seq (seedling)
- AT3G48490, uncharacterized protein: ChIP-seq (seedling)
- AT3G48540, Cytidine/deoxycytidylate deaminase family protein: ChIP-seq (seedling)
- GAMMA CAL2 (AT3G48680), gamma carbonic anhydrase-like 2: ChIP-seq (seedling)
- AT3G48790, Pyridoxal phosphate (PLP)-dependent transferases superfamily protein: ChIP-seq (seedling)
- AT3G48800, Sterile alpha motif (SAM) domain-containing protein: ChIP-seq (seedling)
- AT3G48810, Pentatricopeptide repeat (PPR) superfamily protein: ChIP-seq (seedling)
- AT3G48820, Glycosyltransferase family 29 (sialyltransferase) family protein: ChIP-seq (seedling)
- AT3G48880, RNI-like superfamily protein: ChIP-seq (seedling)
- BBC1 (AT3G49010), breast basic conserved 1: ChIP-seq (seedling)
- AT3G49020, FBD, F-box and Leucine Rich Repeat domains containing protein: ChIP-seq (seedling)
- AT3G49080, Ribosomal protein S5 domain 2-like superfamily protein: ChIP-seq (seedling)
- AT3G49100, Signal recognition particle, SRP9/SRP14 subunit: ChIP-seq (seedling)
- AT3G49160, pyruvate kinase family protein: ChIP-seq (seedling)
- AT3G49460, 60S acidic ribosomal-like protein: ChIP-seq (seedling)
- NACA2 (AT3G49470), nascent polypeptide-associated complex subunit alpha-like protein 2: ChIP-seq (seedling)
- AT3G49560, Mitochondrial import inner membrane translocase subunit Tim17/Tim22/Tim23 family protein: ChIP-seq (seedling)
- LSU1 (AT3G49580), response to low sulfur 1: ChIP-seq (seedling)
- ATG13 (AT3G49590), Autophagy-related protein 13: ChIP-seq (seedling)
- AT3G49668, ncRNA: ChIP-seq (seedling)
- AT3G49770, uncharacterized protein: ChIP-seq (seedling)
- AT3G49990, Low temperature viability protein: ChIP-seq (seedling)
- AT3G50270, HXXXD-type acyl-transferase family protein: ChIP-seq (seedling)
- CEN2 (AT3G50360), centrin2: ChIP-seq (seedling)
- AT3G50380, vacuolar protein sorting-associated protein, putative (DUF1162): ChIP-seq (seedling)
- AT3G50430, golgin: ChIP-seq (seedling)
- AT3G50590, Transducin/WD40 repeat-like superfamily protein: ChIP-seq (seedling)
- AT3G50690, Leucine-rich repeat (LRR) family protein: ChIP-seq (seedling)
- AT3G50780, BTB/POZ domain protein: ChIP-seq (seedling)
- AT3G50880, DNA glycosylase superfamily protein: ChIP-seq (seedling)
- AT3G50910, netrin receptor DCC: ChIP-seq (seedling)
- LPPepsilon1 (AT3G50920), Phosphatidic acid phosphatase (PAP2) family protein: ChIP-seq (seedling)
- AT3G50940, P-loop containing nucleoside triphosphate hydrolases superfamily protein: ChIP-seq (seedling)
- AT3G51000, alpha/beta-Hydrolases superfamily protein: ChIP-seq (seedling)
- TRX1 (AT3G51030), thioredoxin H-type 1: ChIP-seq (seedling)
- AT3G51050, FG-GAP repeat-containing protein: ChIP-seq (seedling)
- AT3G51090, coiled-coil 90B-like protein (DUF1640): ChIP-seq (seedling)
- AT3G51150, ATP binding microtubule motor family protein: ChIP-seq (seedling)
- AT3G51230, chalcone-flavanone isomerase family protein: ChIP-seq (seedling)
- F3H (AT3G51240), flavanone 3-hydroxylase: ChIP-seq (seedling)
- PAD1 (AT3G51260), 20S proteasome alpha subunit PAD1: ChIP-seq (seedling)
- AT3G51280, Tetratricopeptide repeat (TPR)-like superfamily protein: ChIP-seq (seedling)
- YLS2 (AT3G51430), Calcium-dependent phosphotriesterase superfamily protein: ChIP-seq (seedling)
- TMT3 (AT3G51490), tonoplast monosaccharide transporter3: ChIP-seq (seedling)
- AT3G51650, stress response NST1-like protein: ChIP-seq (seedling)
- IMK2 (AT3G51740), inflorescence meristem receptor-like kinase 2: ChIP-seq (seedling)
- SULTR3;1 (AT3G51895), sulfate transporter 3;1: ChIP-seq (seedling)
- CAM9 (AT3G51920), calmodulin 9: ChIP-seq (seedling)
- AT3G52110, interferon-activable protein: ChIP-seq (seedling)
- AT3G52320, F-box and associated interaction domains-containing protein: ChIP-seq (seedling)
- SPP2 (AT3G52340), sucrose-6F-phosphate phosphohydrolase 2: ChIP-seq (seedling)
- FLA15 (AT3G52370), FASCICLIN-like arabinogalactan protein 15 precursor: ChIP-seq (seedling)
- AT3G52480, uncharacterized protein: ChIP-seq (seedling)
- AT3G52905, Polynucleotidyl transferase, ribonuclease H-like superfamily protein: ChIP-seq (seedling)
- AT3G52941, Putative membrane lipoprotein: ChIP-seq (seedling)
- STV1 (AT3G53020), Ribosomal protein L24e family protein: ChIP-seq (seedling)
- SRPK4 (AT3G53030), ser/arg-rich protein kinase 4: ChIP-seq (seedling)
- AT3G53040, late embryogenesis abundant protein, putative / LEA protein: ChIP-seq (seedling)
- VPS37-1 (AT3G53120), Modifier of rudimentary (Mod(r)) protein: ChIP-seq (seedling)
- AT3G53170, LOW protein: PPR containing protein: ChIP-seq (seedling)
- MYB27 (AT3G53200), myb domain protein 27: ChIP-seq (seedling)
- UMAMIT6 (AT3G53210), nodulin MtN21 /EamA-like transporter family protein: ChIP-seq (seedling)
- AT3G53360, Tetratricopeptide repeat (TPR)-like superfamily protein: ChIP-seq (seedling)
- AT3G53370, S1FA-like DNA-binding protein: ChIP-seq (seedling)
- AT3G53390, Transducin/WD40 repeat-like superfamily protein: ChIP-seq (seedling)
- LUL2 (AT3G53410), RING/U-box superfamily protein: ChIP-seq (seedling)
- AT3G53430, Ribosomal protein L11 family protein: ChIP-seq (seedling)
- AT3G53440, Homeodomain-like superfamily protein: ChIP-seq (seedling)
- AT3G53560, Tetratricopeptide repeat (TPR)-like superfamily protein: ChIP-seq (seedling)
- PPa4 (AT3G53620), pyrophosphorylase 4: ChIP-seq (seedling)
- AT3G53650, Histone superfamily protein: ChIP-seq (seedling)
- AT3G53740, Ribosomal protein L36e family protein: ChIP-seq (seedling)
- ACT3 (AT3G53750), actin 3: ChIP-seq (seedling)
- AT3G53830, Regulator of chromosome condensation (RCC1) family protein: ChIP-seq (seedling)
- AT3G53870, Ribosomal protein S3 family protein: ChIP-seq (seedling)
- AT3G53890, Ribosomal protein S21e: ChIP-seq (seedling)
- AT3G53970, proteasome inhibitor-like protein: ChIP-seq (seedling)
- AT3G54000, TIP41-like protein: ChIP-seq (seedling)
- AT3G54085, Yos1-like protein: ChIP-seq (seedling)
- AT3G54360, zinc ion binding protein: ChIP-seq (seedling)
- AT3G54400, Eukaryotic aspartyl protease family protein: ChIP-seq (seedling)
- AT3G54440, glycoside hydrolase family 2 protein: ChIP-seq (seedling)
- AT3G54460, SNF2 domain-containing protein / helicase domain-containing protein / F-box family protein: ChIP-seq (seedling)
- AT3G54730, transcription repressor: ChIP-seq (seedling)
- AT3G54910, RNI-like superfamily protein: ChIP-seq (seedling)
- PMR6 (AT3G54920), Pectin lyase-like superfamily protein: ChIP-seq (seedling)
- AT3G54980, Pentatricopeptide repeat (PPR) superfamily protein: ChIP-seq (seedling)
- AT3G55070, LisH/CRA/RING-U-box domains-containing protein: ChIP-seq (seedling)
- PPL1 (AT3G55330), PsbP-like protein 1: ChIP-seq (seedling)
- TPI (AT3G55440), triosephosphate isomerase: ChIP-seq (seedling)
- PBL1 (AT3G55450), PBS1-like 1: ChIP-seq (seedling)
- AT3G55470, Calcium-dependent lipid-binding (CaLB domain) family protein: ChIP-seq (seedling)
- AT3G55485, ncRNA: ChIP-seq (seedling)
- RBL (AT3G55510), Noc2p family: ChIP-seq (seedling)
- AT3G55520, FKBP-like peptidyl-prolyl cis-trans isomerase family protein: ChIP-seq (seedling)
- AGF2 (AT3G55560), AT-hook protein of GA feedback 2: ChIP-seq (seedling)
- DFD (AT3G55630), DHFS-FPGS homolog D: ChIP-seq (seedling)
- AT3G55640, Mitochondrial substrate carrier family protein: ChIP-seq (seedling)
- ROPGEF6 (AT3G55660), ROP (rho of plants) guanine nucleotide exchange factor 6: ChIP-seq (seedling)
- AT3G55710, UDP-Glycosyltransferase superfamily protein: ChIP-seq (seedling)
- UGP3 (AT3G56040), UDP-glucose pyrophosphorylase 3: ChIP-seq (seedling)
- AT3G56050, Protein kinase family protein: ChIP-seq (seedling)
- ROC2 (AT3G56070), rotamase cyclophilin 2: ChIP-seq (seedling)
- AT3G56120, S-adenosyl-L-methionine-dependent methyltransferases superfamily protein: ChIP-seq (seedling)
- AT3G56130, biotin/lipoyl attachment domain-containing protein: ChIP-seq (seedling)
- AT3G56250, uncharacterized protein: ChIP-seq (seedling)
- AT3G56270, WEB family protein (DUF827): ChIP-seq (seedling)
- ATG18D (AT3G56440), autophagy 18 D-like protein: ChIP-seq (seedling)
- AT3G56460, GroES-like zinc-binding alcohol dehydrogenase family protein: ChIP-seq (seedling)
- AT3G56470, F-box family protein: ChIP-seq (seedling)
- AT3G56480, myosin heavy chain-like protein: ChIP-seq (seedling)
- AT3G56510, RNA-binding (RRM/RBD/RNP motifs) family protein: ChIP-seq (seedling)
- AT3G56730, Putative endonuclease or glycosyl hydrolase: ChIP-seq (seedling)
- CAM3 (AT3G56800), calmodulin 3: ChIP-seq (seedling)
- AT3G56830, YCF20-like protein (DUF565): ChIP-seq (seedling)
- AT3G56870, uncharacterized protein: ChIP-seq (seedling)
- AT3G56890, F-box associated ubiquitination effector family protein: ChIP-seq (seedling)
- PSRP5 (AT3G56910), plastid-specific 50S ribosomal protein 5: ChIP-seq (seedling)
- AT3G56920, DHHC-type zinc finger family protein: ChIP-seq (seedling)
- SIP2;1 (AT3G56950), small and basic intrinsic protein 2;1: ChIP-seq (seedling)
